Pyridoxal 5'-phosphate biosynthesis in Mycolicibacterium vanbaalenii (strain DSM 7251 / JCM 13017 / BCRC 16820 / KCTC 9966 / NRRL B-24157 / PYR-1) (Mycobacterium vanbaalenii)

Class: Cofactor biosynthesis

Member: Pyridoxal 5'-phosphate synthase subunit PdxT, gene pdxT (Mvan_2566), UniProt A1T876, EC 4.3.3.6, 3.5.1.2
  aldehydo-D-ribose 5-phosphate + D-glyceraldehyde 3-phosphate + L-glutamine = pyridoxal 5'-phosphate + L-glutamate + phosphate + 3 H2O + H(+) [RHEA:31507]
  L-glutamine + H2O = L-glutamate + NH4(+) [RHEA:15889]
  Evidence for the pathway: by sequence model
